EC 2.5.1.87: ditrans,polycis-polyprenyl diphosphate synthase [(2E,6E)-farnesyl diphosphate specific] (BRENDA) (part 1 of 2)
Reaction: (2E,6E)-farnesyl diphosphate + n isopentenyl diphosphate = n diphosphate + ditrans,polycis-polyprenyl diphosphate (n: 10-55)
Class: Transferases > Transferring alkyl or aryl groups, other than methyl groups > Transferring alkyl or aryl groups, other than methyl groups (only sub-subclass identified to date)
Synonyms: AcpT, anther-66, cis-prenyltransferase, cis-PTase, Dedol-PP synthase, DedolPP synthase, dehydrodolichyl diphosphate synthase, dehydrodolichyl diphosphate synthase 1, DHDDS, NgBR, Nogo-B receptor, RER2, Rer2p, Rer2p Z-prenyltransferase, SlCPT3, SRT1, Srt1p, Srt2p Z-prenyltransferase, Tk-IdsB
BRENDA pathways: dolichol and dolichyl phosphate biosynthesis; isoprenoid biosynthesis
KEGG pathways: Biosynthesis of secondary metabolites; Terpenoid backbone biosynthesis
MetaCyc pathways: all-trans-decaprenyl diphosphate biosynthesis; dolichol and dolichyl phosphate biosynthesis; ubiquinol-10 biosynthesis (late decarboxylation)

Protein in Saccharomyces cerevisiae: RER2 (P35196), SRT1 (Q03175) [Poznanski 2007]; C7GM47, RER2 (P35196) [Sato 2001]; C7GM47 [Sato 1999]; NUS1 (Q12063) (gene nus1) [Park 2014]; studied in [Kwon 2016]
Natural substrates and products in Saccharomyces cerevisiae: (2E,6E)-farnesyl diphosphate + 13 isopentenyl diphosphate -> 13 diphosphate + di-trans,poly-cis-hexadecaprenyl diphosphate (Rer2p Z-prenyltransferase synthesizes a well-defined family of polyprenols of 1318 isoprene residues with dominating C80 (16 isoprene residues) extending to C120. Two polyisoprenoid families with dominating C80 and C110 indicating the activity of both yeast Z-prenyltransferases Rer2p and Srt1p, respectively. The family of longer chain dolichols appearing in the stationary growth phase contains dolichols with even more than 50 isoprene units exhibiting monotonically decreasing amounts with increasing chain lengths. The family of shorter chain dolichols is characteristic of the Rer2p products synthesized during the logarithmic growth phase of yeast. It forms a well-defined family of dolichols with 1318 isoprene residues with a certain level of longer dolichols composed of up to 24 isoprene units) [Poznanski 2007]; (2E,6E)-farnesyl diphosphate + 19 isopentenyl diphosphate -> 19 diphosphate + di-trans,poly-cis-docosaprenyl diphosphate (product: dominating polyprenol with 22 isoprene residues, Srt1p products reaching C290 indicate the failure of a strict bacterial-like chain length control) [Poznanski 2007]; (2E,6E)-farnesyl diphosphate + 13 isopentenyl diphosphate -> 13 diphosphate + di-trans,poly-cis-hexadecaprenyl diphosphate (product: di-trans,poly-cis-hexadecaprenyl diphosphate and di-trans,poly-cis-heptadecaprenyl diphosphate are the main products) [Sato 2001]; (2E,6E)-farnesyl diphosphate + 14 isopentenyl diphosphate -> 14 diphosphate + di-trans,poly-cis-heptadecaprenyl diphosphate (product: di-trans,poly-cis-hexadecaprenyl diphosphate and di-trans,poly-cis-heptadecaprenyl diphosphate are the main products) [Sato 2001]; (2E,6E)-farnesyl diphosphate + 5 isopentenyl diphosphate -> 5 diphosphate + di-trans,poly-cis-octaprenyl diphosphate (the polyprenol product of Srt1p is longer in chain length than that of Rer2p and is not sufficiently converted to dolichol and dolichyl phosphate, unlike that of Rer2p; product: di-trans,poly-cis-octaprenyl diphosphate and di-trans,poly-cis-nonaprenyl diphosphate are the main products) [Sato 2001]; (2E,6E)-farnesyl diphosphate + 6 isopentenyl diphosphate -> 6 diphosphate + di-trans,poly-cis-nonaprenyl diphosphate (the polyprenol product of Srt1p is longer in chain length than that of Rer2p and is not sufficiently converted to dolichol and dolichyl phosphate, unlike that of Rer2p; product: di-trans,poly-cis-octaprenyl diphosphate and di-trans,poly-cis-nonaprenyl diphosphate are the main products) [Sato 2001]
Natural substrates and products in Saccharomyces cerevisiae: (2E,6E)-farnesyl diphosphate + n isopentenyl diphosphate -> n diphosphate + ditrans,polycis-polyprenyl diphosphate (n: 10-55) [Kwon 2016]
Substrates and products in Saccharomyces cerevisiae: (2E,6E)-farnesyl diphosphate + 13 isopentenyl diphosphate -> 13 diphosphate + di-trans,poly-cis-hexadecaprenyl diphosphate (Rer2p Z-prenyltransferase synthesizes a well-defined family of polyprenols of 1318 isoprene residues with dominating C80 (16 isoprene residues) extending to C120) [Poznanski 2007]; (2E,6E)-farnesyl diphosphate + 5 isopentenyl diphosphate -> 5 diphosphate + di-trans,poly-cis-octaprenyl diphosphate (product: di-trans,poly-cis-octaprenyl diphosphate and di-trans,poly-cis-nonaprenyl diphosphate are the main products) [Sato 2001]; (2E,6E)-farnesyl diphosphate + 6 isopentenyl diphosphate -> 6 diphosphate + di-trans,poly-cis-nonaprenyl diphosphate (product: di-trans,poly-cis-octaprenyl diphosphate and di-trans,poly-cis-nonaprenyl diphosphate are the main products) [Sato 2001]; (2E,6E)-farnesyl diphosphate + n isopentenyl diphosphate -> n diphosphate + di-trans,poly-cis-polyprenyl diphosphate [Sato 1999]
Metals and ions in Saccharomyces cerevisiae: Mg2+ (5 mM used in assay conditions) [Kwon 2016]
Function in Saccharomyces cerevisiae: physiological function (involved in biosynthesis of dolichol (a long-chain polyprenol with a saturated alpha-isoprene unit, which serves as a glycosyl carrier in protein glycosylation). Of the two isozymes, Rer2p and Srt1p, isoenzyme Rer2p is responsible for the main activity of the wild-type cells, and the expression of RER2 is highest in the early logarithmic phase when the cells are actively dividing) [Sato 2001]; physiological function (over-expression of SRT1 suppresses the growth and glycosylation defects of rer2. SRT1 has only a minor contribution to total cis-prenyltransferase activity under normal conditions) [Sato 2001]; malfunction (rer2 mutant is defective in both N- and O-linked glycosylation in the endoplasmic reticulum, the rer2 mutant is deficient in the activity of cis-prenyltransferase, a key enzyme of dolichol synthesis) [Sato 1999]; physiological function (RER2 encodes a key enzyme of dolichol synthesis) [Sato 1999]
Expression in Saccharomyces cerevisiae: up-regulated (Rer2p is active in logarithmic phase, with dominating polyprenol with 16 isoprene residues) [Poznanski 2007]; up-regulated (Srt1p is expressed in stationary phase with dominating polyprenol with 22 isoprene residues) [Poznanski 2007]; up-regulated (induced in the stationary phase) [Sato 2001]; up-regulated (mainly expressed in the early logarithmic phase) [Sato 2001]
Localisation in Saccharomyces cerevisiae: endoplasmic reticulum (localized to the continuous endoplasmic reticulum and some dots associated with the endoplasmic reticulum) [Sato 2001]; lipid particle (Srt1p resides mostly in lipid particles) [Sato 2001]; endoplasmic reticulum (peripheral but tightly associated membrane protein, localized to a subregion of the endoplasmic reticulum membrane that is specialized for dolichol synthesis) [Sato 1999]; microsome [Park 2014, Kwon 2016]
Variants in Saccharomyces cerevisiae: generation a triple deletion strain, nus1DELTA/rer2DELTA/srt1DELTA, expressing the homomeric cis-PTase from Giardia lamblia (GlcisPT), GlcisPT on a plasmid with a URA3 marker, to support growth, functional complementation by recombinant expression of active human and Schizosaccharomyces pombe enzymes [Park 2014]
pH optimum in Saccharomyces cerevisiae: 7.4 (assay at) [Sato 2001, Sato 1999]
Temperature optimum in Saccharomyces cerevisiae: 30 °C (assay at) [Sato 2001, Sato 1999]
Crystal structure in Saccharomyces cerevisiae: on the basis of Escherichia coli undecaprenyl diphosphate synthase crystallographic structure the yeast Rer2p model is constructed. In the model three amino acid residues inserted into the sequence corresponding to the floor region of the tunnel extends the bottom loop what results in the required increase of the tunnel volume. Thermal fluctuations of this loop occasionally create a hole in the tunnel floor, making escape of polyprenol omega end out of the tunnel possible what switches off the control mechanism of product length thereby allowing a practically unlimited elongation process leading to an exponential distribution of longer chain polyprenols [Poznanski 2007]
Cloning in Saccharomyces cerevisiae: over-expression of SRT1 suppresses the growth and glycosylation defects of rer2 [Sato 2001]; when GFP-RER2 is over-expressed under the TDH3 promoter in DELTArer2, a continuous endioplasmic reticulum pattern and some dots associated with the endoplasmic reticulum are observed in the early logarithmic phase [Sato 2001]; gene nus1 [Park 2014]
Names used in Saccharomyces cerevisiae: Rer2p [Poznanski 2007]; Rer2p Z-prenyltransferase [Poznanski 2007]; Srt1p [Poznanski 2007]; Srt2p Z-prenyltransferase [Poznanski 2007]; cis-prenyltransferase [Sato 2001]; RER2 [Sato 2001, Sato 1999, Kwon 2016]; SRT1 [Sato 2001]; Dedol-PP synthase [Sato 1999]; cis-PTase [Park 2014]; dehydrodolichyl diphosphate synthase [Kwon 2016]

Protein in Arabidopsis thaliana: DPS (O80458) (var. columbia) [Cunillera 2000]; DPS (O80458) [Oh 2000, Kwon 2016]; DPS (O80458) (ecotype Columbia 0) [Surowiecki 2019]
Natural substrates and products in Arabidopsis thaliana: (2E,6E)-farnesyl diphosphate + 21 isopentenyl diphosphate -> 21 diphosphate + di-trans,poly-cis tetracosaprenyl diphosphate (trans,trans-farnesyl diphosphate is a better substrate than geranylgeranyl diphosphate. The enzyme catalyzes the formation of polyprenyl diphosphates with predominant carbon number C120. In vitro rubber biosynthesis analysis indicates that the Arabidopsis cis-prenyltransferase itself could not catalyze the formation of high molecular weight polyprenyl diphosphate such as natural rubber) [Oh 2000]; (2E,6E)-farnesyl diphosphate + n isopentenyl diphosphate -> n diphosphate + ditrans,polycis-polyprenyl diphosphate (n: 10-55) [Kwon 2016]
Substrates and products in Arabidopsis thaliana: (2E,6E)-farnesyl diphosphate + n isopentenyl diphosphate -> n diphosphate + dehydrodolichyl diphosphate [Cunillera 2000]; (2E,6E)-farnesyl diphosphate + 21 isopentenyl diphosphate -> 21 diphosphate + di-trans,poly-cis tetracosaprenyl diphosphate (trans,trans-farnesyl diphosphate is a better substrate than geranylgeranyl diphosphate; product: the enzyme synthesizes polyisoprenes with carbon number higher than 90. The peak activity is observed at the point that corresponds to the polyisoprene with carbon number C120) [Oh 2000]; geranylgeranyl diphosphate + 20 isopentenyl diphosphate -> 20 diphosphate + di-trans,poly-cis-tetracosaprenyl diphosphate (trans,trans-farnesyl diphosphate is a better substrate than geranylgeranyl diphosphate; product: the enzyme synthesizes polyisoprenes with carbon number higher than 90. The peak activity is observed at the point that corresponds to the polyisoprene with carbon number C120) [Oh 2000]; the enzyme does not need LEW1 as regulatory protein for its activity [Surowiecki 2019]; the enzyme is responsible for the formation of long-chain dolichols, dolichol-18 to -23, with dolichol-21 dominating [Surowiecki 2019]
Metals and ions in Arabidopsis thaliana: Mg2+ (no activity in absence of Mg2+. Rapid increase of enzyme activity with the addition of Mg2+ up 2 mM. Further addition of Mg2+ inhibits the activity) [Oh 2000]; Mg2+ (5 mM used in assay conditions) [Kwon 2016]
Activators (+) in Arabidopsis thaliana: Triton X-100 (not strictly dependent on TRiton X-100, maximum activity at 0.01% Triton X-100) [Oh 2000]
Inhibitors (-) in Arabidopsis thaliana: Mg2+ (no activity in absence of Mg2+. Rapid increase of enzyme activity with the addition of Mg2+ up 2 mM. Further addition of Mg2+ inhibits the activity) [Oh 2000]
KM in Arabidopsis thaliana: 0.00013 mM for (2E,6E)-farnesyl diphosphate (pH 7.5, 30°C) [Oh 2000]; 0.00362 mM for geranylgeranyl diphosphate (pH 7.5, 30°C) [Oh 2000]; 0.023 mM for isopentenyl diphosphate (pH 7.5, 30°C) [Oh 2000]
Function in Arabidopsis thaliana: physiological function (key enzyme in dolichol biosynthesis, the identity of the cloned enzyme is confirmed by functional complementation of a yeast mutant strain defective in dehydrodolichyl-diphosphates synthase activity, Arabidopsis thaliana enzyme catalyzes the synthesis of dehydrodolichyl-diphosphates with chain lengths similar to those found in yeast) [Cunillera 2000]
Localisation in Arabidopsis thaliana: endoplasmic reticulum [Surowiecki 2019]
Source tissue in Arabidopsis thaliana: root (detected at high levels in roots but hardly detected in flowers, leaves, stems and in suspension-cultured cells) [Cunillera 2000]; root [Surowiecki 2019]
Subunits in Arabidopsis thaliana: x * 33000, calculated from sequence [Oh 2000]
Molecular weight in Arabidopsis thaliana: 33000 Da (x * 33000, calculated from sequence) [Oh 2000]
pH optimum in Arabidopsis thaliana: 7.5 (assay at) [Oh 2000]
Temperature optimum in Arabidopsis thaliana: 30 °C (assay at) [Oh 2000]
pI in Arabidopsis thaliana: 8.05 (calculated from sequence) [Oh 2000]
Cloning in Arabidopsis thaliana: expression in yeast strain SNH23-7D, the identity of the cloned enzyme is confirmed by functional complementation of a yeast mutant strain defective in dehydrodolichyl-diphosphates synthase activity [Cunillera 2000]; overexpression in Escherichia coli [Oh 2000]; expressed in Nicotiana benthamiana leaves [Surowiecki 2019]
Names used in Arabidopsis thaliana: Dedol-PP synthase [Cunillera 2000]; AcpT [Oh 2000]; dehydrodolichyl diphosphate synthase 1 [Oh 2000]; cis-prenyltransferase [Kwon 2016, Surowiecki 2019]; CPT1 [Kwon 2016, Surowiecki 2019]

Protein in Homo sapiens: studied in [Kharel 2004]; DHDDS (Q86SQ9) [Endo 2003]; NUS1 (Q96E22) [Park 2014]
Function in Homo sapiens: physiological function (dehydrodolichyl diphosphate synthase catalyzes the sequential condensation of isopentenyl diphosphate with farnesyl diphosphate to synthesize dehydrodolichyl diphosphate, a biosynthetic precursor for dolichol which plays an important role as a sugar-carrier lipid in the biosynthesis of glycoprotein in eukaryotic cells. Identification of a specific interaction of human dehydrodolichyl diphosphate synthase with the NiemannPick Type C2 protein (NPC2/HE1), whose defects cause NiemannPick type C2 disease) [Kharel 2004]; evolution (amino acid at 4th position from the C-terminus of NgBR is a functionally and evolutionary conserved residue) [Park 2014]; malfunction (unique congenital disorder of glycosylation caused by a mutation in NgBR, a conserved subunit of cis-PTase. The disorder of glycosylation is caused by a loss-of-function mutation R290H in the conserved C-terminus of NgBR protein, fibroblasts isolated from patients exhibit reduced dolichol profiles. Mutation of NgBR-R290H in humans show the importance of the evolutionarily conserved residue R290 for mammalian cis-PTase activity and function. SRD5A3-CDG affects the final step in dolichol synthesis. Its clinical features are typical for CDG type 1 glycosylation disorders including psychomotor retardation, ocular malformations, cerebellar hypoplasia, skin lesions, and facial dysmorphism) [Park 2014]; metabolism (necessity of both dehydrodolichol diphosphate synthase, DHDDS or hCIT, and Nogo-B receptor, NgBR, for dolichol biosynthesis. Single subunit cis-PTases catalyze the condensation reactions of isopentenyl diphosphate (IPP) with farnesyl diphosphate (FPP) to synthesize linear polyprenyl diphosphate with specific chain lengths. Polyprenyl pyrophosphate is dephosphorylated into polyprenol and then reduced by a polyprenol reductase to produce dolichol) [Park 2014]; physiological function (cis-prenyltransferase is committed to the synthesis of dolichol, the Nogo-B receptor, NgBR, is a subunit required for dolichol synthesis in humans, essential role of NgBR in dolichol synthesis and protein glycosylation. NgBR as a protein interacts with reticulon 4B, also called Nogo-B) [Park 2014]
Localisation in Homo sapiens: membrane (enzyme NgBR is a polytypic membrane protein) [Park 2014]
Source tissue in Homo sapiens: kidney (expresses dehydrodolichyl diphosphate synthase mRNA at high levels) [Endo 2003]; testis (expresses dehydrodolichyl diphosphate synthase mRNA at high levels) [Endo 2003]; fibroblast [Park 2014]
Variants in Homo sapiens: R290H (a naturally occuring NgBR R290H mutation leading to congenital disorder of glycosylation. cis-PTase activity and mannose incorporation into proteins is markedly lower in NgBR R290H fibroblasts compared to control, the NgBR R290H mutant is a loss of function mutation that affects cis-PTase function of NgBR without disrupting complex formation with hCIT or Nogo-B. The reduced cis-PTase activity in fibroblasts is manifested as altered dolichol profiles in the urine or serum as assessed by mass spectrometry of all carriers of the R290H mutation, phenotype, overview) [Park 2014]
Cloning in Homo sapiens: expression the gene in a yeast mutant strain SNH23-7D [Endo 2003]; functional expression in Saccaromyces cerevisiae nus1DELTA/rer2DELTA/srt1DELTA mutant strain [Park 2014]
Names used in Homo sapiens: DedolPP synthase [Kharel 2004]; dehydrodolichyl diphosphate synthase [Kharel 2004, Endo 2003]; Dedol-PP synthase [Endo 2003]; cis-prenyltransferase [Park 2014]; cis-PTase [Park 2014]; NgBR [Park 2014]; Nogo-B receptor [Park 2014]

Protein in Thermococcus kodakarensis: studied in [Yamada 2009]
Natural substrates and products in Thermococcus kodakarensis: (2E,6E)-farnesyl diphosphate + n isopentenyl diphosphate -> n diphosphate + di-trans,poly-cis-polyprenyl diphosphate (the enzyme preferably utilizes both geranyl diphosphate and farnesyl diphosphate as the starting substrate) [Yamada 2009]; geranyl diphosphate + n isopentenyl diphosphate -> n diphosphate + di-trans,poly-cis-polyprenyl diphosphate (the enzyme preferably utilizes both geranyl diphosphate and farnesyl diphosphate as the starting substrate) [Yamada 2009]
Substrates and products in Thermococcus kodakarensis: dimethylallyl diphosphate + n isopentenyl diphosphate -> n diphosphate + di-trans,poly-cis-polyprenyl diphosphate (weak activity) [Yamada 2009]; geranyl diphosphate + n isopentenyl diphosphate -> n diphosphate + di-trans,poly-cis-polyprenyl diphosphate (the enzyme preferably utilizes both geranyl diphosphate and farnesyl diphosphate as the starting substrate; product: Tk-IdsB produces cis-polyprenyl diphosphates ranging from C15 to C90. Above C75: 11.5%. C65C70: 60.7%. C55C60: 17.4%. C45C50: 3.3%. C30C40: 3.9%. Below C25: 3.2%, mainly yields the C60C65 products) [Yamada 2009]
KM in Thermococcus kodakarensis: 0.00096 mM for farnesyl diphosphate (65°C) [Yamada 2009]; 0.00175 mM for geranyl diphosphate (65°C) [Yamada 2009]; 0.00588 mM for isopentenyl diphosphate (65°C, cosubstrate: geranyl diphosphate) [Yamada 2009]; 0.0094 mM for dimethylallyl diphosphate (65°C) [Yamada 2009]; 0.0132 mM for isopentenyl diphosphate (65°C, cosubstrate: farnesyl diphosphate) [Yamada 2009]; 0.111 mM for isopentenyl diphosphate (65°C, cosubstrate: dimethylallyl diphosphate) [Yamada 2009]
Variants in Thermococcus kodakarensis: E68A (product distributions is shifted to longer region to give the C65C70 as the main products) [Yamada 2009]; K109A (product distributions is shifted to longer region to give the C65C70 as the main products) [Yamada 2009]; L113A (product distributions is shifted to longer region to give the C65C70 as the main products) [Yamada 2009]
Temperature optimum in Thermococcus kodakarensis: 60-70 °C (pH 8.5) [Yamada 2009]
Thermal stability in Thermococcus kodakarensis: 80 °C (half-life: 46 min, half-life is prolonged by immobilization on silica beads to 156 min) [Yamada 2009]; 96 °C (not completely denatured) [Yamada 2009]
Names used in Thermococcus kodakarensis: Tk-IdsB [Yamada 2009]

Protein in Sus scrofa: studied in [Kurisaki 1996]
Substrates and products in Sus scrofa: (2E,6E)-farnesyl diphosphate + isopentenyl diphosphate -> diphosphate + di-trans,poly-cis-polyprenyl diphosphate [Kurisaki 1996]
Metals and ions in Sus scrofa: Mg2+ (maximal activity at 1 mM) [Kurisaki 1996]
Activators (+) in Sus scrofa: deoxycholate (microsomal enzyme and enzyme released from microsomes are maximally activated at 5 mM. In the absence of deoxycholate, the released enzyme is inactive, while the microsomal enzyme has significant activity) [Kurisaki 1996]
Inhibitors (-) in Sus scrofa: KCl (0.4 M, more than 90% inhibition) [Kurisaki 1996]
KM in Sus scrofa: 0.000532 mM for isopentenyl diphosphate (pH 8.5, 37°C, enzyme released from microsomes) [Kurisaki 1996]; 0.000538 mM for isopentenyl diphosphate (pH 8.5, 37°C, microsomal enzyme) [Kurisaki 1996]; 0.013 mM for (2E,6E)-farnesyl diphosphate (pH 8.5, 37°C, microsomal enzyme) [Kurisaki 1996]; 0.0149 mM for (2E,6E)-farnesyl diphosphate (pH 8.5, 37°C, enzyme released from microsomes) [Kurisaki 1996]
Localisation in Sus scrofa: microsome [Kurisaki 1996]
Source tissue in Sus scrofa: testis [Kurisaki 1996]
Molecular weight in Sus scrofa: gel filtration of the released enzyme gives a peak of dehydrodolichyl diphosphate synthase activity, which appears between 150000 Da and 50000 Da molecular mass markers [Kurisaki 1996]
pH optimum in Sus scrofa: 8.5 [Kurisaki 1996]
Temperature optimum in Sus scrofa: 37 °C (assay at) [Kurisaki 1996]
Storage in Sus scrofa: -80°C, presence of glycerol is indispensable [Kurisaki 1996]; 4°C, 5 days, 20% glycerol, more than 60% of enzyme activity is retained [Kurisaki 1996]
Names used in Sus scrofa: dehydrodolichyl diphosphate synthase [Kurisaki 1996]

Protein in Candida albicans: RER2 (Q5AJZ3) (gene rer2) [Juchimiuk 2014]
Natural substrates and products in Candida albicans: (2E,6E)-farnesyl diphosphate + n isopentenyl diphosphate -> n diphosphate + ditrans,polycis-polyprenyl diphosphate (cis-prenyltransferase activity of the Candida albicans Rer2 homologue; product: n =10-55) [Juchimiuk 2014]
Substrates and products in Candida albicans: dolichol synthesis using isopentenyl diphosphate [Juchimiuk 2014]
Metals and ions in Candida albicans: Mg2+ (required) [Juchimiuk 2014]
Function in Candida albicans: malfunction (the morphological differentiation of a Candida albicans cis-prenyltransferase mutant is impaired) [Juchimiuk 2014]; metabolism (cis-Prenyltransferase is the first enzyme of the mevalonate pathway committed to the biosynthesis of dolichol in eukaryotes) [Juchimiuk 2014]; physiological function (cis-prenyltransferase Rer2 is required for protein glycosylation, cell wall integrity and hypha formation. Dolichols are essential not only for protein glycosylation and cell wall integrity but also for growth and development of Candida albicans) [Juchimiuk 2014]
Localisation in Candida albicans: cell wall [Juchimiuk 2014]; membrane [Juchimiuk 2014]
Variants in Candida albicans: construction of the PMET3RER2/rer2D mutant strain JOS18, and of ura3D::imm434/ura3D::imm434 RER2/rer2D::hisG mutant strain JOS14, and of ura3D::imm434/ura3D::imm434 RER2/rer2D::hisG-URA3-hisG mutant strain JOS13 [Juchimiuk 2014]
Subunits in Candida albicans: x * 37000, about, sequence calculation [Juchimiuk 2014]
Molecular weight in Candida albicans: 37000 Da [Juchimiuk 2014]
pH optimum in Candida albicans: 7.4 (assay at) [Juchimiuk 2014]
Temperature optimum in Candida albicans: 30 °C (assay at) [Juchimiuk 2014]
Cloning in Candida albicans: gene rer2, DNA and amino acid sequence determination and analysis, recombinant expression in Saccharomyces cerevisiae strain KG219, expression of CaRER2 under control of the MET3 promoter in mutant strain JOS14 [Juchimiuk 2014]
Names used in Candida albicans: cis-prenyltransferase [Juchimiuk 2014]; Rer2p [Juchimiuk 2014]

Protein in Solanum lycopersicum: CPT3 (K7WCI9) [Brasher 2015]
Natural substrates and products in Solanum lycopersicum: (2E,6E)-farnesyl diphosphate + n isopentenyl diphosphate -> n diphosphate + ditrans,polycis-polyprenyl diphosphate (product: n = 10-55) [Brasher 2015]
Metals and ions in Solanum lycopersicum: Mg2+ (required) [Brasher 2015]
Function in Solanum lycopersicum: evolution (the class of enzymes known as cis-prenyltransferases (CPTs) elongate the trans-prenyl diphosphate intermediate with a cis-linked linear polymer of isopentenyl diphosphate units) [Brasher 2015]; physiological function (the SlCPT3 and SlCPTBP proteins interact to form a functional dolichol synthase) [Brasher 2015]
Localisation in Solanum lycopersicum: endoplasmic reticulum membrane (luminal side) [Brasher 2015]; microsome [Brasher 2015]
Variants in Solanum lycopersicum: generation of RNAi-mediated knockdown of SlCPT3 expression in plants, SlCPT3 gene expression and also polyisoprenoid contents are reduced by approximately 60% and 40%, respectively. Although transgenic plantlets are recovered that exhibit a higher degree of SlCPT3 knockdown, they do snot survive to maturity. Interaction analysis in planta of SlCPT3 and SlCPTBP proteins by introducing C-terminally Myc-tagged SlCPT3 and FLAG-tagged SlCPTBP versions into Nicotiana benthamiana leaves in the endoplasmic reticulum lumeninal side [Brasher 2015]
pH optimum in Solanum lycopersicum: 8 (assay at) [Brasher 2015]
Temperature optimum in Solanum lycopersicum: 22 °C (assay at room temperature) [Brasher 2015]
Cloning in Solanum lycopersicum: gene rer2, phylogenetic analysis, quantitative RT-PCR expression analysis, functional complementation of the yeast rer2DELTA dolichol mutant, production of dolichols in rer2DELTA strains expressing both SlCPT3 and SlCPTBP associating together in an enzyme complex, recombinant coexpression of C-terminally Myc-tagged SlCPT3 and FLAG-tagged SlCPTBP in Nicotiana benthamiana leaves using Agrobacterium tumefaciens strain LBA4404, recombinant expression of C-terminally Myc-tagged SlCPT3 in Escherichia coli [Brasher 2015]
Names used in Solanum lycopersicum: cis-prenyltransferase [Brasher 2015]; SlCPT3 [Brasher 2015]

Protein in Oncorhynchus mykiss: dhdds (B6ETP4) [Rebl 2009]
Source tissue in Oncorhynchus mykiss: gill [Rebl 2009]; gut [Rebl 2009]; kidney [Rebl 2009]; liver [Rebl 2009]; spleen [Rebl 2009]
Subunits in Oncorhynchus mykiss: x * 38410, calculated from sequence [Rebl 2009]
Molecular weight in Oncorhynchus mykiss: 38410 Da (x * 38410, calculated from sequence) [Rebl 2009]
pI in Oncorhynchus mykiss: 6.95 (calculated from sequence) [Rebl 2009]
Names used in Oncorhynchus mykiss: dehydrodolichyl diphosphate synthase [Rebl 2009]; DHDDS [Rebl 2009]

Protein in Mus musculus: Nus1 (Q99LJ8) [Park 2014]
Function in Mus musculus: malfunction (unique congenital disorder of glycosylation caused by a mutation in NgBR, a conserved subunit of cis-PTase. The disorder of glycosylation is caused by a loss-of-function mutation R290H in the conserved C-terminus of NgBR protein, fibroblasts isolated from patients exhibit reduced dolichol profiles. Mutation of NgBR-R290H in humans show the importance of the evolutionarily conserved residue R290 for mammalian cis-PTase activity and function) [Park 2014]; metabolism (necessity of both dehydrodolichol diphosphate synthase, DHDDS or hCIT, and Nogo-B receptor, NgBR, for dolichol biosynthesis) [Park 2014]; physiological function (cis-prenyltransferase is committed to the synthesis of dolichol, the Nogo-B receptor, NgBR, is a subunit required for dolichol synthesis in mice, essential role of NgBR in dolichol synthesis and protein glycosylation) [Park 2014]
Localisation in Mus musculus: membrane (enzyme NgBR is a polytypic membrane protein) [Park 2014]
Source tissue in Mus musculus: fibroblast [Park 2014]
Variants in Mus musculus: generation of NgBR knockout mice [Park 2014]
Names used in Mus musculus: cis-prenyltransferase [Park 2014]; cis-PTase [Park 2014]; NgBR [Park 2014]; Nogo-B receptor [Park 2014]

Protein in Lilium longiflorum: B2BA86 [Liu 2011]
Expression in Lilium longiflorum: up-regulated (gene is endogenously induced by gibberellin, its induction is independent of ethylene regulation) [Liu 2011]
Source tissue in Lilium longiflorum: anther (expression is anther-specific, gene is differentially expressed during microspore development in the anther. Expression both in the microspore and in the anther wall increases to the maximum level in the anther wall of 35 mm buds, at which stage the tapetum becomes highly active and secretory) [Liu 2011]
Subunits in Lilium longiflorum: x * 35700, calculated, x * 35500, SDS-PAGE [Liu 2011]
Molecular weight in Lilium longiflorum: 35500 Da (x * 35700, calculated, x * 35500, SDS-PAGE) [Liu 2011]; 35700 Da (x * 35700, calculated, x * 35500, SDS-PAGE) [Liu 2011]
Cloning in Lilium longiflorum: expression in Saccharomyces cerevisiae [Liu 2011]
Names used in Lilium longiflorum: anther-66 [Liu 2011]

References:
[Kharel 2004] Kharel, Y.; Takahashi, S.; Yamashita, S.; Koyama T. In vivo interaction between the human dehydrodolichyl diphosphate synthase and the Niemann-Pick C2 protein revealed by a yeast two-hybrid system (2004), Biochem. Biophys. Res. Commun., 318, 198-203.
[Endo 2003] Endo, S.; Zhang, Y.W.; Takahashi, S.; Koyama, T. Identification of human dehydrodolichyl diphosphate synthase gene (2003), Biochim. Biophys. Acta, 1625, 291-295.
[Poznanski 2007] Poznanski, J.; Szkopinska, A. Precise bacterial polyprenol length control fails in Saccharomyces cerevisiae (2007), Biopolymers, 86, 155-164.
[Kurisaki 1996] Kurisaki, A.; Sagami, H.; Ogura, K. Proteolytic release of dehydrodolichyl diphosphate synthase from pig testis microsomes (1996), Biosci. Biotechnol. Biochem., 60, 1109-1114.
[Rebl 2009] Rebl, A.; Anders, E.; Wimmers, K.; Goldammer, T. Characterization of dehydrodolichyl diphosphate synthase gene in rainbow trout (Oncorhynchus mykiss) (2009), Comp. Biochem. Physiol. B Biochem. Mol. Biol., 152, 260-265.
[Cunillera 2000] Cunillera, N. Arro, M.; Fores, O.; Manzano, D.; Ferrer, A.: Characterization of dehydrodolichyl diphosphate synthase of Arabidopsis thaliana, a key enzyme in dolichol biosynthesis (2000), FEBS Lett., 477, 170-174.
[Sato 2001] Sato, M.; Fujisaki, S.; Sato, K.; Nishimura, Y.; Nakano, A. Yeast Saccharomyces cerevisiae has two cis-prenyltransferases with different properties and localizations. Implication for their distinct physiological roles in dolichol synthesis (2001), Genes Cells, 6, 495-506.
[Oh 2000] Oh, S.K.; Han, K.H.; Ryu, S.B.; Kang, H. Molecular cloning, expression, and functional analysis of a cis-prenyltransferase from Arabidopsis thaliana. Implications in rubber biosynthesis (2000), J. Biol. Chem., 275, 18482-18488.
[Yamada 2009] Yamada, Y.; Fukuda, W.; Hirooka, K.; Hiromoto, T.; Nakayama, J.; Imanaka, T.; Fukusaki, E.; Fujiwara, S. Efficient in vitro synthesis of cis-polyisoprenes using a thermostable cis-prenyltransferase from a hyperthermophilic archaeon Thermococcus kodakaraensis (2009), J. Biotechnol., 143, 151-156.
[Sato 1999] Sato, M.; Sato, K.; Nishikawa, S.; Hirata, A.; Kato, J.; Nakano, A. The yeast RER2 gene, identified by endoplasmic reticulum protein localization mutations, encodes cis-prenyltransferase, a key enzyme in dolichol synthesis (1999), Mol. Cell. Biol., 19, 471-483.
[Liu 2011] Liu, M.C.; Wang, B.J.; Huang, J.K.; Wang, C.S. Expression, localization and function of a cis-prenyltransferase in the tapetum and microspores of lily anthers (2011), Plant Cell Physiol., 52, 1487-1500.
[Park 2014] Park, E.J.; Grabinska, K.A.; Guan, Z.; Stranecky, V.; Hartmannova, H.; Hodanova, K.; Baresova, V.; Sovova, J.; Jozsef, L.; Ondruskova, N.; Hansikova, H.; Honzik, T.; Zeman, J.; Hulkova, H.; Wen, R.; Kmoch, S.; Sessa, W.C. Mutation of Nogo-B receptor, a subunit of cis-prenyltransferase, causes a congenital disorder of glycosylation (2014), Cell Metab., 20, 448-457.
[Juchimiuk 2014] Juchimiuk, M.; Orlowski, J.; Gawarecka, K.; Swiezewska, E.; Ernst, J.F.; Palamarczyk, G. Candida albicans cis-prenyltransferase Rer2 is required for protein glycosylation, cell wall integrity and hypha formation (2014), Fungal Genet. Biol., 69, 1-12.
[Brasher 2015] Brasher, M.I.; Surmacz, L.; Leong, B.; Pitcher, J.; Swiezewska, E.; Pichersky, E.; Akhtar, T.A. A two-component enzyme complex is required for dolichol biosynthesis in tomato (2015), Plant J., 82, 903-914.
[Kwon 2016] Kwon, M.; Kwon, E.J.; Ro, D.K. cis-Prenyltransferase and polymer analysis from a natural rubber perspective (2016), Methods Enzymol., 576, 121-145 .
[Surowiecki 2019] Surowiecki, P.; Onysk, A.; Manko, K.; Swiezewska, E.; Surmacz, L. Long-chain polyisoprenoids are synthesized by AtCPT1 in Arabidopsis thaliana (2019), Molecules, 24, 2789 .